Organism: Homo sapiens
Source: miRTarBase
Content: experimentally tested microRNA to target interactions; genes are those of the organism named

Repressed targets with strong evidence (38):
- AKT1 (AKT serine/threonine kinase 1): Western blot; PMID 28057912
- ATF1 (activating transcription factor 1): Luciferase reporter assay, Western blotting, qRT-PCR (site gaUUAUUUUAAAUGUUUAUAu); PMID 33530829
- BSG (basigin (Ok blood group)): Luciferase reporter assay, Western blotting, qRT-PCR (site GAGUCCACUCCCAGUGCUUG); PMID 34993704
- CCND1 (cyclin D1): Luciferase reporter assay, qRT-PCR, Western blot (site UUUAUA, AAAUAU); PMID 25817794
- CCND2 (cyclin D2): Luciferase reporter assay, qRT-PCR, Western blot (site UUUAUA, AAAUAU); PMID 25817794
- CCNG2 (cyclin G2): Luciferase reporter assay, qRT-PCR, Western blot; PMID 27374211
- CDK6 (cyclin dependent kinase 6): Luciferase reporter assay, qRT-PCR, Western blot (site UUUAUA, AAAUAU); PMID 25817794
- DNMT3A (DNA methyltransferase 3 alpha): HITS-CLIP, luciferasereporterassay, westernblotting, qrt-pcr (site GAGAUAUAUAUUUUAUAAU); PMID 33589600
- EMP2 (epithelial membrane protein 2): Luciferase reporter assay, Western blotting, qRT-PCR (site GCAUUUUAUGACAUUUUUAUAAA); PMID 34495369
- EZH2 (enhancer of zeste 2 polycomb repressive complex 2 subunit): Immunoprecipitaion (IP), Luciferase reporter assay, qRT-PCR, Western blotting; PMID 26656176, 33589600
- FZD3 (frizzled class receptor 3): Luciferase reporter assay, qRT-PCR, Western blotting (site UGUCUGGUAAGCAUUUUUAUAAA); PMID 33609235
- HNRNPA2B1 (heterogeneous nuclear ribonucleoprotein A2/B1): Luciferase reporter assay, qRT-PCR, Western blot; PMID 22895557
- IL1B (interleukin 1 beta): Luciferase reporter assay, Western blotting, qRT-PCR, ELISA (site AUUUAAAUGGGAAUAUUUAUAAA); PMID 32712318
- IL4 (interleukin 4): Immunohistochemistry, Luciferase reporter assay, qRT-PCR, Western blot; PMID 27895317
- IL6 (interleukin 6): Luciferase reporter assay, Western blotting, Microarray, qRT-PCR (site UUUAUGUAAGCAUAUUUAUAU); PMID 32712318
- KRAS (KRas proto-oncogene, GTPase): qRT-PCR, Western blot; PMID 23667495
- LBR (lamin B receptor): Sequencing, luciferasereporterassay, westernblotting, qrt-pcr (site CAGGUGUUUGUUUGCCUUUAUAA); PMID 34181735
- LINC01094 (long independently transcribed non-coding RNA 1094): Luciferase reporter assay, Western blotting, qRT-PCR, Immunoprecipitaion (IP), Flow cytometry (site gaaacaaagugcccaCUUUAUAA); PMID 34657558
- LINC01234 (long independently transcribed non-coding RNA 1234): Luciferase reporter assay, Western blotting, Immunoprecipitaion (IP), qRT-PCR; PMID 31959200
- MDM2 (MDM2 proto-oncogene): Luciferase reporter assay, qRT-PCR, Western blot; PMID 26718483
- MECP2 (methyl-CpG binding protein 2): qRT-PCR, Western blot; PMID 23667495
- MET (MET proto-oncogene, receptor tyrosine kinase): Immunohistochemistry, Luciferase reporter assay, qRT-PCR, Western blot (site AUCACACAAAACAUGUUUAUAAA); PMID 21692045
- MITF (melanocyte inducing transcription factor): ImmunoprecipitaionㄥLuciferase reporter assay; Luciferase reporter assay, Western blotting, qRT-PCR; PMID 25414259, 33179560
- NET1 (neuroepithelial cell transforming 1): Sequencing, luciferasereporterassay, westernblotting, qrt-pcr; PMID 33955315
- PIK3C3 (phosphatidylinositol 3-kinase catalytic subunit type 3): Luciferase reporter assay, Western blotting, Microarray, Immunohistochemistry (IHC), RNA-seq, qRT-PCR; PMID 32207410
- PROX1 (prospero homeobox 1): Luciferase reporter assay, Western blotting, qRT-PCR (site GUGACAAAACACUGCCUUUAUAU); PMID 34495369
- PTBP1 (polypyrimidine tract binding protein 1): Luciferase reporter assay, qRT-PCR, Western blot; PMID 22895557
- PUM1 (pumilio RNA binding family member 1): qRT-PCR, Luciferase reporter assay, Western blot; PMID 25151966
- PUM2 (pumilio RNA binding family member 2): qRT-PCR, Luciferase reporter assay, Western blot; PMID 25151966
- RHOA (ras homolog family member A): Luciferase reporter assay, Microarray, qRT-PCR, Western blot; PMID 24980435
- ROCK1 (Rho associated coiled-coil containing protein kinase 1): Luciferase reporter assay, qRT-PCR, Western blot (site AUACCUCCUCAGUAAUUUAUAAU, AUACCUCCUCAGUAAUUUGCAAU); PMID 23872151
- SCHLAP1 (SWI/SNF complex antagonist associated with prostate cancer 1): Immunoprecipitaion (IP), Luciferase reporter assay, qRT-PCR, Western blotting; PMID 33589600
- SKP2 (S-phase kinase associated protein 2): qRT-PCR, Luciferase reporter assay, Western blot; PMID 25151966
- SOX2 (SRY-box transcription factor 2): qRT-PCR, Western blot (site AUGCCCAUUGUUUAUAAGCUGAGAAUU, CUGUACUAAAUUUUAUAACUUACUGUUAA); qRT-PCR, Western blot, rna-seq; PMID 22797059, 32130794
- STAT3 (signal transducer and activator of transcription 3): Luciferase reporter assay, qRT-PCR, Western blot (site GACUUUUUUUUAUAAAUAGACUUAU, GACUUUUUUCCGAUAAUAGACUUAU); Luciferase reporter assay, Western blotting, qRT-PCR; PMID 28413603, 32706318
- TGFA (transforming growth factor alpha): Luciferase reporter assay, qRT-PCR (site UCUCUUUAUUUUUUUUUAUAA); PMID 33661995
- VAV3 (vav guanine nucleotide exchange factor 3): Luciferase reporter assay, Western blotting, Immunoprecipitaion (IP), qRT-PCR; PMID 31959200
- WIF1 (Wnt inhibitory factor 1): Luciferase reporter assay, qRT-PCR, Western blotting; PMID 34113129

Weak evidence from HITS-CLIP, PMID 19536157 (4):
ADI1, AHCY, KCTD6, ZNF619

Weak evidence from HITS-CLIP, PMID 21572407 (5):
- APOL4 (apolipoprotein L4)
- CERCAM (cerebral endothelial cell adhesion molecule)
- MCAM (melanoma cell adhesion molecule)
- PIAS1 (protein inhibitor of activated STAT 1)
- SLCO1B3 (solute carrier organic anion transporter family member 1B3)

Weak evidence from HITS-CLIP, PMID 23313552 (6):
- HERPUD2 (HERPUD family member 2)
- TM4SF1 (transmembrane 4 L six family member 1)
- MYPN (myopalladin)
- RPL37A (ribosomal protein L37a)
- WDR35 (WD repeat domain 35)
- PDS5A (PDS5 cohesin associated factor A)

Weak evidence from HITS-CLIP, PMID 23824327 (14):
- RIMS4 (regulating synaptic membrane exocytosis 4)
- CEP104 (centrosomal protein 104)
- CDIN1 (CDAN1 interacting nuclease 1)
- PSPH (phosphoserine phosphatase)
- CD84 (CD84 molecule)
- MKX (mohawk homeobox)
- TIGD2 (tigger transposable element derived 2)
- ITIH5 (inter-alpha-trypsin inhibitor heavy chain 5)
- APOL6 (apolipoprotein L6)
- TMEM43 (transmembrane protein 43)
- IGSF11 (immunoglobulin superfamily member 11)
- NTM (neurotrimin)
- FFAR4 (free fatty acid receptor 4)
- LRP2BP (LRP2 binding protein)

Weak evidence from HITS-CLIP, PMID 27418678 (1):
ACTC1

Weak evidence from PAR-CLIP, HITS-CLIP, PMID 21572407 (1):
- CALML4 (calmodulin like 4)

Weak evidence from PAR-CLIP, PMID 20371350 (32):
PDCD4, CALM1, CRKL, PPWD1, ZBTB18, FMN1, DEGS1, HAUS8, BCOR, PPP3R1, ATP13A3, PRICKLE1, SON, PANK3, MATCAP2, DDX21, ZXDA, LCLAT1, YY1, SLC30A7, TNFRSF10A, ZNF324B, PRECSIT, DLC1, MRPL36,
TNIP2, KLHL15, BAAT, ZNF281, CREBRF, TASOR2, RASEF

Weak evidence from PAR-CLIP, PMID 21572407 (39):
- AIMP1 (aminoacyl tRNA synthetase complex interacting multifunctional protein 1)
- ATXN2L (ataxin 2 like)
- CC2D2A (coiled-coil and C2 domain containing 2A)
- CEP43 (centrosomal protein 43)
- CLIP1 (CAP-Gly domain containing linker protein 1)
- DSN1 (DSN1 component of MIS12 kinetochore complex)
- EFCAB14 (EF-hand calcium binding domain 14)
- FOXO3 (forkhead box O3)
- H3-5 (H3.5 histone)
- HSPA1B (heat shock protein family A (Hsp70) member 1B)
- KLF6 (KLF transcription factor 6)
- LIFR (LIF receptor subunit alpha)
- MAT2A (methionine adenosyltransferase 2A)
- MED17 (mediator complex subunit 17)
- MKLN1 (muskelin 1)
- MTF2 (metal response element binding transcription factor 2)
- OCLN (occludin)
- PDZRN4 (PDZ domain containing ring finger 4)
- PGM3 (phosphoglucomutase 3)
- PIP4K2C (phosphatidylinositol-5-phosphate 4-kinase type 2 gamma)
- PNRC2 (proline rich nuclear receptor coactivator 2)
- PTP4A1 (protein tyrosine phosphatase 4A1)
- PTPRD (protein tyrosine phosphatase receptor type D)
- RCAN2 (regulator of calcineurin 2)
- RGPD4 (RANBP2 like and GRIP domain containing 4)
- RHOC (ras homolog family member C)
- RPF2 (ribosome production factor 2 homolog)
- RRAGD (Ras related GTP binding D)
- SIGLEC9 (sialic acid binding Ig like lectin 9)
- SLC6A8 (solute carrier family 6 member 8)
- SNRPD3 (small nuclear ribonucleoprotein D3 polypeptide)
- SNX5 (sorting nexin 5)
- SRSF7 (serine and arginine rich splicing factor 7)
- TRAPPC2 (trafficking protein particle complex subunit 2)
- TSPAN3 (tetraspanin 3)
- TTC8 (tetratricopeptide repeat domain 8)
- UBXN2A (UBX domain protein 2A)
- USP28 (ubiquitin specific peptidase 28)
- ZNF264 (zinc finger protein 264)

Weak evidence from PAR-CLIP, PMID 22012620 (21):
- ABCG2 (ATP binding cassette subfamily G member 2 (JR blood group))
- BUB1 (BUB1 mitotic checkpoint serine/threonine kinase)
- CCSAP (centriole, cilia and spindle associated protein)
- GREB1 (growth regulating estrogen receptor binding 1)
- INIP (INTS3 and NABP interacting protein)
- IPO7 (importin 7)
- KCTD10 (potassium channel tetramerization domain containing 10)
- LYVE1 (lymphatic vessel endothelial hyaluronan receptor 1)
- MYORG (myogenesis regulating glycosidase)
- NOL11 (nucleolar protein 11)
- QKI (QKI, KH domain containing RNA binding)
- RNASEH1 (ribonuclease H1)
- RPS6KA5 (ribosomal protein S6 kinase A5)
- SNX24 (sorting nexin 24)
- SOCS3 (suppressor of cytokine signaling 3)
- SOD2 (superoxide dismutase 2)
- SPTLC2 (serine palmitoyltransferase long chain base subunit 2)
- SULT1B1 (sulfotransferase family 1B member 1)
- TMLHE (trimethyllysine hydroxylase, epsilon)
- TXK (TXK tyrosine kinase)
- U2SURP (U2 snRNP associated SURP domain containing)

Weak evidence from PAR-CLIP, PMID 22100165 (20):
POLI, LNPK, CWC27, HMGN2, ZFAND4, EIF2A, INTS8, TRMT5, TSR1, BTD, PALM2AKAP2, FCHO2, ELAVL4, TRIM59, IMP3, PEX2, MTX3, SLC38A1, HMGN4, FRS2

Weak evidence from PAR-CLIP, PMID 22291592 (2):
- ZBTB20 (zinc finger and BTB domain containing 20)
- INO80D (INO80 complex subunit D)

Weak evidence from PAR-CLIP, PMID 23446348 (22):
FIGN, DONSON, SLC24A2, MORF4L1, JARID2, KIF23, ZNF701, CD55, PPIG, ACER3, MFSD8, PPIP5K2, FEM1B, H3-3B, LZIC, PCGF2, GAN, BRIX1, CDCA7, CFAP418, HOXA10, PRKD3

Weak evidence from PAR-CLIP, PMID 23592263 (18):
ARL5B, B2M, DR1, DUSP2, ERH, GRK2, GXYLT1, HSPA8, KDELR1, LAPTM4A, PEBP1, SCARB2, SLC38A2, SLITRK4, SNRK, TAF13, TCIM, ZXDB

Weak evidence from PAR-CLIP, PMID 24398324 (5):
BLTP1, CAB39, FRAT2, IGF1R, POM121C

Weak evidence from PAR-CLIP, PMID 26701625 (4):
- UHMK1 (U2AF homology motif kinase 1)
- TMEM263 (transmembrane protein 263)
- RGP1 (RGP1 partner of RAB6A GEF complex)
- GABPB1 (GA binding protein transcription factor subunit beta 1)

Weak evidence from PAR-CLIP, PMID 27292025 (4):
RETSAT RNF24 SH3BP5 TNS1

Weak evidence from Sequencing, PAR-CLIP, PMID 20371350 (11):
- ANKRD40 (ankyrin repeat domain 40)
- DDX5 (DEAD-box helicase 5)
- HOXA9 (homeobox A9)
- ID4 (inhibitor of DNA binding 4)
- ITPR1 (inositol 1,4,5-trisphosphate receptor type 1)
- KIAA1586 (KIAA1586)
- LEPROT (leptin receptor overlapping transcript)
- RBM8A (RNA binding motif protein 8A)
- SIVA1 (SIVA1 apoptosis inducing factor)
- SOX4 (SRY-box transcription factor 4)
- SZRD1 (SUZ RNA binding domain containing 1)

Weak evidence from Sequencing, PMID 20371350 (109):
- CREBZF (CREB/ATF bZIP transcription factor)
- SKI (SKI proto-oncogene)
- SLC39A7 (solute carrier family 39 member 7)
- KYAT3 (kynurenine aminotransferase 3)
- PIM3 (Pim-3 proto-oncogene, serine/threonine kinase)
- PTPDC1 (protein tyrosine phosphatase domain containing 1)
- BIVM (basic, immunoglobulin-like variable motif containing)
- EFHD2 (EF-hand domain family member D2)
- FBXO21 (F-box protein 21)
- HSDL1 (hydroxysteroid dehydrogenase like 1)
- CYP1B1 (cytochrome P450 family 1 subfamily B member 1)
- LMNA (lamin A/C)
- HOXA5 (homeobox A5)
- CSDE1 (cold shock domain containing E1)
- BCL2L11 (BCL2 like 11)
- BCL11A (BCL11 transcription factor A)
- CHMP4B (charged multivesicular body protein 4B)
- OSBPL1A (oxysterol binding protein like 1A)
- CDC23 (cell division cycle 23)
- UBE2Z (ubiquitin conjugating enzyme E2 Z)
- ZNF35 (zinc finger protein 35)
- GID8 (GID complex subunit 8 homolog)
- ZNF776 (zinc finger protein 776)
- MCMBP (minichromosome maintenance complex binding protein)
- RFWD3 (ring finger and WD repeat domain 3)
- TMEM245 (transmembrane protein 245)
- ASF1A (anti-silencing function 1A histone chaperone)
- BTBD10 (BTB domain containing 10)
- SLX4 (SLX4 structure-specific endonuclease subunit)
- CAPRIN2 (caprin family member 2)
- MINPP1 (multiple inositol-polyphosphate phosphatase 1)
- GALNT3 (polypeptide N-acetylgalactosaminyltransferase 3)
- BTG3 (BTG anti-proliferation factor 3)
- BCL10 (BCL10 immune signaling adaptor)
- DEPDC1 (DEP domain containing 1)
- SMC3 (structural maintenance of chromosomes 3)
- SCML2 (Scm polycomb group protein like 2)
- SLC16A14 (solute carrier family 16 member 14)
- CRY2 (cryptochrome circadian regulator 2)
- ACSL3 (acyl-CoA synthetase long chain family member 3)
- ANKRD9 (ankyrin repeat domain 9)
- NKRF (NFKB repressing factor)
- TLNRD1 (talin rod domain containing 1)
- TES (testin LIM domain protein)
- TXLNG (taxilin gamma)
- PELI1 (pellino E3 ubiquitin protein ligase 1)
- DCTN5 (dynactin subunit 5)
- ZFHX3 (zinc finger homeobox 3)
- KCNK1 (potassium two pore domain channel subfamily K member 1)
- SLC7A11 (solute carrier family 7 member 11)
- ARHGAP12 (Rho GTPase activating protein 12)
- KLF10 (KLF transcription factor 10)
- SHCBP1 (SHC binding and spindle associated 1)
- YIPF2 (Yip1 domain family member 2)
- KLHL42 (kelch like family member 42)
- BBS10 (Bardet-Biedl syndrome 10)
- ACIN1 (apoptotic chromatin condensation inducer 1)
- RIT1 (Ras like without CAAX 1)
- SLC35G1 (solute carrier family 35 member G1)
- SAMD12 (sterile alpha motif domain containing 12)
- TMEM138 (transmembrane protein 138)
- TUBB3 (tubulin beta 3 class III)
- HECTD2 (HECT domain E3 ubiquitin protein ligase 2)
- CTTN (cortactin)
- SERTAD2 (SERTA domain containing 2)
- ANKRD29 (ankyrin repeat domain 29)
- MPHOSPH9 (M-phase phosphoprotein 9)
- ATXN1 (ataxin 1)
- ZNF107 (zinc finger protein 107)
- ZCCHC2 (zinc finger CCHC-type containing 2)
- REV3L (REV3 like, DNA directed polymerase zeta catalytic subunit)
- PLAG1 (PLAG1 zinc finger)
- LRPPRC (leucine rich pentatricopeptide repeat containing)
- SPIN4 (spindlin family member 4)
- OTUD1 (OTU deubiquitinase 1)
- NUP50 (nucleoporin 50)
- ATP1A1 (ATPase Na+/K+ transporting subunit alpha 1)
- TLX1 (T cell leukemia homeobox 1)
- LIMS1 (LIM zinc finger domain containing 1)
- C1orf198 (chromosome 1 open reading frame 198)
- AMOT (angiomotin)
- NUFIP2 (nuclear FMR1 interacting protein 2)
- SYPL1 (synaptophysin like 1)
- QSOX2 (quiescin sulfhydryl oxidase 2)
- CD46 (CD46 molecule)
- NEK7 (NIMA related kinase 7)
- KIF11 (kinesin family member 11)
- SOWAHC (sosondowah ankyrin repeat domain family member C)
- KAT6B (lysine acetyltransferase 6B)
- TNFRSF10B (TNF receptor superfamily member 10b)
- KCTD20 (potassium channel tetramerization domain containing 20)
- LYSMD3 (LysM domain containing 3)
- GK5 (glycerol kinase 5)
- PPP1R14C (protein phosphatase 1 regulatory inhibitor subunit 14C)
- ECH1 (enoyl-CoA hydratase 1)
- POGLUT3 (protein O-glucosyltransferase 3)
- LTAP1 (lipid transport auxiliary protein 1)
- ZFYVE26 (zinc finger FYVE-type containing 26)
- LPCAT1 (lysophosphatidylcholine acyltransferase 1)
- GPX8 (glutathione peroxidase 8 (putative))
- ELAVL1 (ELAV like RNA binding protein 1)
- ZIC5 (Zic family zinc finger 5)
- APPL1 (adaptor protein, phosphotyrosine interacting with PH domain and leucine zipper 1)
- PDE4D (phosphodiesterase 4D)
- MYLIP (myosin regulatory light chain interacting protein)
- FBXL3 (F-box and leucine rich repeat protein 3)
- ZNF83 (zinc finger protein 83)
- RAB5B (RAB5B, member RAS oncogene family)
- RNF11 (ring finger protein 11)

microRNA: hsa-miR-340-5p
